Drug: Loxapine (USAN/INN)
KEGG drug D02340
Also called: Adasuve (TN)

Properties
- Formula: C18H18ClN3O
- Exact mass: 327.1138
- Mol weight: 327.81

Efficacy
- Minor tranquilizer, Dopamine D2 receptor antagonist, Serotonin receptor antagonist

Diseases
- Schizophrenia
- Bipolar I disorder

Targets
- DRD2
- HTR2A

Pathways of the targets
- Neuroactive ligand-receptor interaction (hsa04080)
- Serotonergic synapse (hsa04726)
- Dopaminergic synapse (hsa04728)

Metabolism
- Enzyme: CYP1A2, CYP3A4, CYP2D6

Class
- Neuropsychiatric agent
- DG01478  Dopamine antagonist
- DG01474  Dopamine D2-receptor antagonist
- Metabolizing enzyme substrate
- DG01892  CYP1A2 substrate
- DG01644  CYP2D6 substrate
- DG01633  CYP3A/CYP3A4 substrate
- DG02913  CYP3A4 substrate

Classification
- Anatomical Therapeutic Chemical (ATC) classification > N NERVOUS SYSTEM > N05 PSYCHOLEPTICS > N05A ANTIPSYCHOTICS > N05AH Diazepines, oxazepines, thiazepines and oxepines > N05AH01 Loxapine
- USP drug classification > Antipsychotics > 1st Generation/Typical > Loxapine
- Drug groups > Neuropsychiatric agent > DG01478  Dopamine antagonist > DG01474  Dopamine D2-receptor antagonist > DG00897  Loxapine
- Drug groups > Metabolizing enzyme substrate > DG01892  CYP1A2 substrate > DG00897  Loxapine
- Drug groups > Metabolizing enzyme substrate > DG01644  CYP2D6 substrate > DG00897  Loxapine
- Drug groups > Metabolizing enzyme substrate > DG01633  CYP3A/CYP3A4 substrate > DG02913  CYP3A4 substrate > DG00897  Loxapine
- Target-based classification of drugs > G Protein-coupled receptors > Rhodopsin family > Dopamine > DRD2
- Target-based classification of drugs > G Protein-coupled receptors > Rhodopsin family > Serotonin > HTR2A
- New drug approvals in Europe [br08329.html] > European public assessment reports (EPAR) authorised medicine
- Drug metabolizing enzymes and transporters [br08309.html] > Drug metabolizing enzymes

Comment
- Same as: C07104
- ATC code: N05AH01
- Chemical structure group: DG00897
- Product (DG00897): D00794<US>

Cross-references
- CAS: 1977-10-2
- PubChem: 7849399
- LigandBox: D02340
- NIKKAJI: J22.645I
